Curated model of A. baumannii ATCC 19606 (BioModels MODEL2406250008): Lysine biosynthesis; rn01100 Metabolic pathways; rn01110 Biosynthesis of secondary metabolites; rn01120 Microbial metabolism in diverse environments; rn01230 Biosynthesis of amino acids
Organism: Acinetobacter baumannii ATCC 19606 = CIP 70.34 = JCM 6841
2 reactions and 2 genes.

1. LL-2,6-Diaminoheptanedioate 2-epimerase (R02735), EC 5.1.1.7
   LL-2,6-Diaminoheptanedioate ⇌ meso-2,6-Diaminoheptanedioate  (cytoplasm)
   Genes: PROKKA_01970

2. meso-2,6-diaminoheptanedioate carboxy-lyase (L-lysine-forming) (R00451), EC 4.1.1.20
   meso-2,6-Diaminoheptanedioate → L-Lysine + CO2  (cytoplasm)
   Genes: PROKKA_01969

Genes: PROKKA_01969, PROKKA_01970